3-isopropylmalate dehydratase large subunit (leuC, PA3121); also called Alpha-IPM isomerase, IPMI, Isopropylmalate isomerase

Organism: Pseudomonas aeruginosa PAO1
General function: Involved in 3-isopropylmalate dehydratase activity
Specific function: Catalyzes the isomerization between 2-isopropylmalate and 3-isopropylmalate, via the formation of 2-isopropylmaleate

Pathways
Metabolic pathways (pae01100); Valine, leucine and isoleucine biosynthesis (pae00290)

Reactions
(R)-2-Methylmalate <=> Citraconic acid + Water
Citraconic acid + Water => Citramalic acid

Metabolites
2-Isopropylmalic acid; 3-Isopropylmalate; Citraconic acid; D-Erythro-3-Methylmalate; Isopropylmaleate; Water

Gene Ontology
Function: 3-isopropylmalate dehydratase activity; 4 iron, 4 sulfur cluster binding; binding; carbon-oxygen lyase activity; catalytic activity; hydro-lyase activity; iron-sulfur cluster binding; lyase activity; metal cluster binding
Process: branched chain family amino acid metabolic process; cellular amino acid and derivative metabolic process; cellular amino acid biosynthetic process; cellular amino acid metabolic process; cellular metabolic process; leucine biosynthetic process; leucine metabolic process; metabolic process